bisabolene biosynthesis (engineered) (MetaCyc pathway)

7 reactions in ModelSEED biochemistry, ordered through shared intermediates.

1. Isopentenyldiphosphate <=> DMAPP
  Isopentenyl-diphosphate delta3-delta2-isomerase, rxn00830; EC 5.3.3.2; dG'0 -1.2 +/- 0.0 kcal/mol (openTECR)
2. Isopentenyldiphosphate + DMAPP => PPi + Geranyldiphosphate
  GPPSYN-RXN, rxn01213; EC 2.5.1.1
3. Isopentenyldiphosphate + Geranyldiphosphate => PPi + Farnesyldiphosphate
  Geranyl-diphosphate:isopentenyl-diphosphate geranyltrans-transferase, rxn01466; EC 2.5.1.10
4. H2O + Farnesyldiphosphate => PPi + Levomenol
  (2E,6E)-farnesyl-diphosphate diphosphate-lyase [(E)-alpha-bisabolene-forming], rxn14233; EC 4.2.3.38
5. Farnesyldiphosphate => PPi + (E)-gamma-Bisabolene
  (2E,6E)-farnesyl-diphosphate diphosphate-lyase [(E)-gamma-bisabolene-forming], rxn16461; EC 4.2.3.59
6. Farnesyldiphosphate => PPi + beta-Bisabolene
  (2E,6E)-farnesyl-diphosphate diphosphate-lyase [(S)-beta-bisabolene-forming], rxn16465; EC 4.2.3.55
7. Farnesyldiphosphate => PPi + (E)-alpha-Bisabolene
  (2E,6E)-farnesyl-diphosphate diphosphate-lyase [(E)-alpha-bisabolene-forming], rxn39895; EC 4.2.3.38

Classes: Generation of Precursor Metabolite and Energy

Contains: geranyl diphosphate biosynthesis; trans, trans-farnesyl diphosphate biosynthesis